Gonadotropin-Releasing Hormone
Mus musculus, Comparative Toxicogenomics Database, MeSH D007987

Gonadotropin-Releasing Hormone results in increased expression of mRNA:
- Ube2d2a (PMID 16055746)

Gonadotropin-Releasing Hormone results in increased expression of protein:
- Ube2d2a (PMID 16055746)

Interactions in context:
- benzyloxycarbonylleucyl-leucyl-leucine aldehyde inhibits the reaction [Gonadotropin-Releasing Hormone results in decreased expression of ESR1 protein] (PMID 16055746)
- Gonadotropin-Releasing Hormone results in increased ubiquitination of and results in increased degradation of and results in decreased expression of ESR1 protein (PMID 16055746)
